multiple organisms: enzymatic reactions outside pathways, EC 1.1 (part 1 of 2)

Source: MetaCyc

Reactions (part 1 of 2):
- 4-ethylguaiacol + NAD+ <=> H+ + 4-vinylguaiacol + NADH (EC 1.1.1.-; RXN-9836)
   enzyme: 4-vinylguaiacol reductase, gene not recorded (protein vinylphenol reductase)
- (S)-N-methylcathinone + NADH + H+ => (1R,2S)-ephedrine + NAD+ (EC 1.1.1.423; RXN-21134)
   enzyme: (1R,2S)-ephedrine 1-dehydrogenase [Arthrobacter sp. TS-15], encoded by edh
- (S)-benzoin + NADP+ <=> benzil + NADPH + H+ (EC 1.1.1.320; RXN-12898)
   enzyme: benzil reductase [(S)-benzoin-forming] [Bacillus cereus], encoded by yueD (Q8RJB2); located in cytosol
- dimeric 9-hydroxyrubrofusarin-fuscofusarin + NAD(P)+ => aurofusarin + NAD(P)H + H+ (EC 1.1.1.-; RXN-16931)
   enzyme: dimeric 9-hydroxyrubrofusarin-fuscofusarin dehydrogenase [Gibberella zeae], encoded by aurO (FG02321)
- D-xylose + NAD(P)H + H+ => xylitol + NAD(P)+ (EC 1.1.1.307; RXN-11315)
   enzyme: D-xylose reductase [Scheffersomyces stipitis], encoded by XYL1 (PICST_89614)
- shikimate + NAD(P)+ => 3-dehydroshikimate + NAD(P)H + H+ (EC 1.1.1.282; RXN-11174)
   enzyme: shikimate dehydrogenase [Escherichia coli], encoded by ydiB (b1692); located in cytosol
- a phthiotriol + NADP+ <=> a phthiodiolone + NADPH + H+ (EC 1.1.1.M11; RXN-17244)
   enzyme: phthiodiolone ketoreductase [Mycobacterium marinum], encoded by MMAR_1758 (B2HIL3)
   enzyme: phthiodiolone ketoreductase [Mycobacterium bovis], encoded by Mb2975c (BQ2027_MB2975C)
- diacetyl + NADH + H+ => acetoin + NAD+ (EC 1.1.1.-; ACETOINDEHYDROG-RXN)
   enzyme: diacetyl reductase [Corynebacterium glutamicum], encoded by butA (Q8NMA4); activated by Co2+ (allosteric), Ba2+ (allosteric), Mn2+ (allosteric), Ca2+ (allosteric); inhibited by Hg2+, Cu2+
- 5-formyl-3-hydroxy-2-methylpyridine-4-carboxylate + NADH + H+ => 4-pyridoxate + NAD+ (EC 1.1.1.-; RXN-19622)
   enzyme: 5-formyl-3-hydroxy-2-methylpyridine 4-carboxylate reductase [Mesorhizobium loti], encoded by mlr6793
- sucrose + an oxidized unknown electron carrier => 3'-ketosucrose + a reduced unknown electron carrier (EC 1.1.99.13; RXN-22804)
   enzyme: sucrose 3-dehydrogenase, gene not recorded (protein D-glucoside-3-dehydrogenase); cofactors: FAD; activated by atabrine; inhibited by Ca2+
- indanone + NAD(P)H + H+ => 1-indanol + NAD(P)+ (EC 1.1.1.112; INDANOL-DEHYDROGENASE-RXN)
   enzyme: Aldo-keto reductase family 1 member C3 [Homo sapiens], encoded by AKR1C3 (P42330)
   enzyme: Aldo-keto reductase family 1 member C1 [Homo sapiens], encoded by AKR1C1 (Q04828); located in cytoplasm
- a 2-oxo carboxylate + NADPH + H+ => a (2R)-2-hydroxy fatty acid + NADP+ (EC 1.1.1.272; 1.1.1.272-RXN)
   enzyme: (D)-2-hydroxyacid dehydrogenase (NADP+) [Haloferax mediterranei], encoded by ddh (HFX_2024)
- 11-cis-retinol + NADP+ <=> 11-cis-retinal + NADPH + H+ (EC 1.1.1.-; RXN-13363)
   enzyme: 11-cis-retinol dehydrogenase [Homo sapiens], encoded by RDH12 (Q96NR8)
   enzyme: Retinol dehydrogenase 12 [Homo sapiens], encoded by RDH12 (Q8TAW6)
- cholate + NADP+ <=> 3-dehydrocholate + NADPH + H+ (EC 1.1.1.392; RXN-17412)
   enzyme: cholate 3α-dehydrogenase [Mediterraneibacter gnavus ATCC 29149], encoded by RUMGNA_02133
- D-glucopyranose + an oxidized unknown electron carrier <=> D-glucono-1,5-lactone + a reduced unknown electron carrier (EC 1.1.99.35; RXN-11334)
   enzyme: glucose dehydrogenase [Acinetobacter calcoaceticus], encoded by gdhB (P13650); cofactors: pyrroloquinoline quinone, Ca2+
- a primary alcohol + oxygen => hydrogen peroxide + an aldehyde (EC 1.1.3.13; ALCOHOL-OXIDASE-RXN)
   enzyme: alcohol oxidase [Candida boidinii], encoded by AOD1 (Q00922)
- 4α-carboxy-4β-methyl-5α-cholesta-8,24-dien-3β-ol + NAD+ => 3-dehydro-4-methylzymosterol + NADH + CO2 (EC 1.1.1.418; RXN-20373)
   enzyme: 3β-hydroxysteroid dehydrogenase / C4-decarboxylase [Arabidopsis thaliana], encoded by 3β-HSD/D1 (At1g47290)
   enzyme: 3β-hydroxysteroid dehydrogenase/C4-decarboxylase [Arabidopsis thaliana], encoded by 3β-HSD/D2 (At2g26260)
- an aldopyranose + NAD(P)+ => a D-aldonolactone + NAD(P)H + H+ (EC 1.1.1.359; RXN-14233)
   enzyme: aldose 1-dehydrogenase (NAD(P)+) [Sulfolobus solfataricus], encoded by gdh (O93715)
- 3-oxoglycyrrhetinate + NADPH + H+ => glycyrrhetinate + NADP+ (EC 1.1.1.393; RXN-12687)
   enzyme: 3 β-hydroxyglycycrrhetinate 3-dehydrogenase, gene not recorded (protein 3 β-hydroxysteroid dehydrogenase)
- (+)-trans-carveol + a mycofactocinone => (+)-carvone + a mycofactocinol (EC 1.1.98.-; RXN-9947)
   enzyme: (-)-trans-carveol dehydrogenase [Rhodococcus erythropolis], encoded by limC (Q9RA05)
- D-arabitol 5-phosphate + NAD+ <=> D-ribulose 5-phosphate + NADH + H+ (EC 1.1.1.-; RXN-11107)
   enzyme: D-arabitol 5-phosphate dehydrogenase [Enterococcus avium], encoded by APDH (Q8KQL2)
- 1,5-anhydro-D-glucitol + NAD+ => 1,5-anhydro-D-fructose + NADH + H+ (EC 1.1.1.M2; RXN-16613)
   enzyme: 1,5-anhydro-D-glucitol dehydrogenase, gene not recorded (protein 1,5-anhydro-D-glucitol dehydrogenase monomer); activated by Fe2+; inhibited by p-chloromercuribenzoate, 5,5'-dithio-bis-2-nitrobenzoate, o-phenanthroline, azide
- ethanol + a mycofactocinone => acetaldehyde + a mycofactocinol (EC 1.1.99.36; RXN-11454)
   enzyme: Methanol:N,N-dimethyl-4-nitrosoaniline oxidoreductase [Mycobacterium sp. DSM 3803], encoded by mdo (C5MRT8)
   enzyme: NDMA-dependent alcohol dehydrogenase [Amycolatopsis methanolica], encoded by P80175
- an aldose + an oxidized unknown electron carrier + H2O => an aldonate + a reduced unknown electron carrier + H+ (EC 1.1.5.-; RXN0-6371)
   enzyme: aldose sugar dehydrogenase [Escherichia coli], encoded by yliI (b0837); cofactors: Ca2+, pyrroloquinoline quinone; located in outer membrane (sensu Gram-negative Bacteria), periplasm (sensu Gram-negative Bacteria)
- cortisol + NADH + H+ <=> 20α-hydroxycortisol + NAD+ (EC 1.1.1.-; RXN-15357)
   enzyme: 20α-hydroxycortisol dehydrogenase [[Clostridium] scindens ATCC 35704], encoded by desC (B0NC68)
- a primary alcohol + 2 oxidized cytochrome c550 => an aldehyde + 2 reduced cytochrome c550 + 2 H+ (EC 1.1.2.8; RXN-11333)
   enzyme: alcohol dehydrogenase [Pseudomonas aeruginosa], encoded by exaA (PA1982); cofactors: pyrroloquinoline quinone, Ca2+
- an oxidized unknown electron carrier + glycolate => a reduced unknown electron carrier + glyoxylate (EC 1.1.99.14; GLYCOLATEDEHYDRO-RXN)
   enzyme: glycolate oxidase, gene not recorded
   enzyme: glycolate dehydrogenase [Escherichia coli], encoded by glcD (b2979) + glcE (b4468) + glcF (b4467); inhibited by p-chloromercuribenzoate, Hg2+, copper sulfate, Zn2+, potassium cyanide; located in inner membrane (sensu Gram-negative Bacteria), cytosol
   enzyme: glycolate dehydrogenase [Arabidopsis thaliana], encoded by AT5G06580 (At5g06580)
- a 3-oxomeromycolyl-[acp] + NADPH + H+ => a (3R)-hydroxymeromycolyl-[acp] + NADP+ (EC 1.1.1.M9; RXN-18471)
   enzyme: 3-oxomeromycolyl-[acp] reductase [Mycobacterium tuberculosis], encoded by fabG1 (MT1530)
- NAD+ + cyclopentanol <=> H+ + NADH + cyclopentanone (EC 1.1.1.163; CYCLOPENTANOL-DEHYDROGENASE-RXN)
   enzyme: cyclopentanol dehydrogenase [Comamonas sp. NCIMB 9872], encoded by cpnA (Q8GAV9)
- NADP+ + chlordecone alcohol <=> H+ + chlordecone + NADPH (EC 1.1.1.225; CHLORDECONE-REDUCTASE-RXN)
   enzyme: Aldo-keto reductase family 1 member C4 [Homo sapiens], encoded by AKR1C4 (P17516); located in cytoplasm
- 9-cis-retinol + NAD+ => 9-cis-retinal + NADH + H+ (EC 1.1.1.-; RXN-12562)
   enzyme: 9-cis retinol dehydrogenase [Homo sapiens], encoded by RDH5 (Q92781); located in membrane
- ethanol + an oxidized unknown electron carrier => acetaldehyde + a reduced unknown electron carrier (EC 1.1.99.36; RXN-21246)
   enzyme: ethanol:N,N-dimethyl-4-nitrosoaniline oxidoreductase [Mycobacterium sp. DSM 3803], encoded by mdo (C5MRT8)
   enzyme: ethanol:N,N-dimethyl-4-nitrosoaniline oxidoreductase [Amycolatopsis methanolica], encoded by P80175; cofactors: Zn2+, NAD+; inhibited by 4-trans-(N,N-dimethylamino)cinnamaldehyde (competitive), isobutyramide (competitive), pyrazole, acetaldehyde
- L-iditol + NAD+ <=> keto-L-sorbose + NADH + H+ (EC 1.1.1.14; L-IDITOL-2-DEHYDROGENASE-RXN)
   enzyme: L-iditol dehydrogenase, gene not recorded (protein sorbitol dehydrogenase subunit)
   enzyme: L-iditol dehydrogenase [Bacillus subtilis], encoded by gutB (BSU06150); cofactors: Zn2+
   enzyme: L-iditol 2-dehydrogenase, gene not recorded (protein sorbitol dehydrogenase subunit)
- a primary alcohol + 2 oxidized azurin => an aldehyde + 2 reduced azurin + 2 H+ (EC 1.1.9.1; RXN-11335)
   enzyme: alcohol dehydrogenase [Comamonas testosteroni], encoded by qheDH (Q46444); cofactors: Ca2+, pyrroloquinoline quinone
- formate + a ribonucleoside triphosphate + H+ => a 2'-deoxyribonucleoside 5'-triphosphate + CO2 + H2O (EC 1.1.98.6; RIBONUCLEOSIDE-TRIP-REDUCT-RXN)
   enzyme: ribonucleoside-triphosphate reductase [Escherichia coli], encoded by nrdD (b4238); cofactors: Zn2+, K+, Mg2+; inhibited by EDTA, L-dithiothreitol, 2'-fluoro-dCTP, Mg2+, S-adenosyl-L-homocysteine, 2'-chloro-dCTP, Co2+, Fe2+, dATP, 2'-azido-dCTP; located in cytosol
- 3-oxocholan-24-oyl-CoA + NADH + H+ => lithocholoyl-CoA + NAD+ (EC 1.1.1.395; RXN-17404)
   enzyme: deoxycholoyl-CoA 3-dehydrogenase [Clostridium scindens], encoded by baiA3 (P07914)
   enzyme: lithocholoyl-CoA 3-dehydrogenase [Clostridium scindens], encoded by baiA2 (P19337)
- (S)-3-hydroxy-(11Z)-octadecenoyl-CoA + NAD+ => 3-oxo-(11Z)-octadecenoyl-CoA + NADH + H+ (EC 1.1.1.35; RXN-17786)
   enzyme: 3-hydroxyacyl-CoA dehydrogenase [Escherichia coli], encoded by fadJ (b2341); located in cytosol
   enzyme: 3-hydroxyacyl-CoA dehydrogenase [Escherichia coli], encoded by fadB (b3846); inhibited by tris-hydrochloride, iodoacetamide
- a 3-oxodocosanoyl-[acp] + NADPH + H+ => a (3R)-3-hydroxydocosanoyl-[acp] + NADP+ (EC 1.1.1.100; RXN1G-157)
   enzyme: 3-oxo-behenoyl-[acp] reductase [Mycobacterium tuberculosis], encoded by fabG1 (MT1530)
- a primary alcohol + 2 oxidized cytochrome cL <=> an aldehyde + 2 reduced cytochrome cL + 2 H+ (EC 1.1.2.7; RXN-11332)
   enzyme: alcohol dehydrogenase [Methylobacterium extorquens], encoded by mxaF (MexAM1_META1p4538) + mxaI (MexAM1_META1p4535); located in periplasm (sensu Gram-negative Bacteria)
   enzyme: alcohol dehydrogenase [Methylobacterium organophilum], encoded by mxaF (P15279)
   enzyme: alcohol dehydrogenase [Paracoccus denitrificans], encoded by mxaF (P12293) + moxI (P29898)
- 1-palmitoylglycerone 3-phosphate + NADPH + H+ => 1-palmitoyl-sn-glycerol 3-phosphate + NADP+ (EC 1.1.1.101; ACYLGLYCERONE-PHOSPHATE-REDUCTASE-RXN)
   enzyme: 1-acyl dihydroxyacetone phosphate reductase [Saccharomyces cerevisiae], encoded by AYR1 (YIL124W)
   enzyme: 1-palmitoyl-glycerone 3-phosphate reductase, gene not recorded (protein acyl/alkyl-dihydroxyacetone phosphate reductase)
- cortisol + NADP+ <=> cortisone + NADPH + H+ (EC 1.1.1.146; RXN-12085)
   enzyme: cortisol dehydrogenase [Arabidopsis thaliana], encoded by HSD1 (At5g50600)
- choline + NADP+ <=> betaine aldehyde + NADPH + H+ (EC 1.1.1.-; RXN-12582)
   enzyme: choline monooxygenase [Hordeum vulgare], encoded by CMO (B5UAE1)
- a 3β-hydroxy-4α-methylsteroid-4β-carboxylate + NAD(P)+ => a 4α-methyl-3-oxosteroid + CO2 + NAD(P)H (EC 1.1.1.417; RXN-20109)
   enzyme: 3β-hydroxysteroid-4β-carboxylate 3-dehydrogenase (decarboxylating) [Methylococcus capsulatus], encoded by sdmB (MCA1017)
- (S)-2-acetolactate + NAD(P)H + H+ => (2R)-2,3-dihydroxy-3-methylbutanoate + NAD(P)+ (EC 1.1.1.383; RXN-16061)
   enzyme: 2,3-dihydroxy-isovalerate isomeroreductase [Methanothermobacter thermautotrophicus], encoded by ilvC (MTH_1442)
   enzyme: ketol-acid reductoisomerase [NAD(P)(+)] [Methanococcus aeolicus], encoded by ilvC
- 3β-hydroxy-4β-methyl-5α-cholest-7-ene-4α-carboxylate + NAD(P)+ => 4α-methyl-5α-cholest-7-en-3-one + CO2 + NAD(P)H (EC 1.1.1.170; 1.1.1.170-RXN)
   enzyme: 3β-hydroxy-4β-methyl-5α-cholest-7-ene-4α-carboxylate 3-dehydrogenase, decarboxylating [Homo sapiens], encoded by NSDHL (Q15738)
- an electron-transfer quinone [out] + choline => an electron-transfer quinol [out] + betaine aldehyde (EC 1.1.99.1; RXN0-7230)
   enzyme: choline dehydrogenase [Escherichia coli], encoded by betA (b0311); located in cytosol, inner membrane (sensu Gram-negative Bacteria)
- (-)-secoisolariciresinol + 2 NAD+ => (-)-matairesinol + 2 NADH + 2 H+ (EC 1.1.1.331; RXN-13433)
   enzyme: secoisolariciresinol dehydrogenase [Podophyllum peltatum], encoded by SDH
   enzyme: secoisolariciresinol dehydrogenase [Forsythia x intermedia], encoded by SDH
- 4-phospho-D-erythronate + NAD+ => glycerone phosphate + CO2 + NADH (EC 1.1.1.409; RXN-18601)
   enzyme: 4-phospho-D-erythronate 3-dehydrogenase [Heliomicrobium modesticaldum Ice1], encoded by pdxA2 (Helmi_25760)
- a secondary alcohol + NAD+ <=> a ketone + NADH + H+ (EC 1.1.1.1; RXN-12448)
   enzyme: alcohol dehydrogenase [Corynebacterium glutamicum], encoded by adhA (Q8NLX9)
- GDP-4-dehydro-α-D-rhamnose + NADPH + H+ => GDP-β-L-fucose + NADP+ (EC 1.1.1.271; 1.1.1.271-RXN)
   enzyme: GDP-4-keto-6-deoxymannose-3,5-epimerase-4-reductase [Arabidopsis thaliana], encoded by GER1 (At1g73250)
   enzyme: GDP-L-fucose synthase [Escherichia coli], encoded by fcl (b2052); inhibited by GDP-L-fucose (competitive), NADP+ (competitive), GDP (competitive); located in cytosol
- L-allo-threonine + NADP+ => aminoacetone + CO2 + NADPH (EC 1.1.1.381; RXN-16001)
   enzyme: NADP-dependent 3-hydroxy acid dehydrogenase YdfG [Escherichia coli], encoded by ydfG (b1539); located in cytosol
- glyoxal + NAD(P)H + H+ => glycolaldehyde + NAD(P)+ (EC 1.1.1.91; RXN-19387)
   enzyme: glyoxal reductase [Bacillus subtilis], encoded by yvgN (BSU33400)
- 2-hydroxyethyl-CoM + 2 NAD+ + H2O <=> 2-carboxyethyl-CoM + 2 NADH + 3 H+ (EC 1.1.1.M24; RXN-17601)
   enzyme: 2-hydroxyethyl-CoM 2-dehydrogenase [Nocardioides sp. JS614], encoded by Noca_4822 (A1SC71)
- allopregnanolone + NAD+ => 5α-pregnane-3,20-dione + NADH + H+ (EC 1.1.-.-; RXN66-570)
   enzyme: Dehydrogenase/reductase SDR family member 9 [Homo sapiens], encoded by DHRS9 (UNQ835/PRO1773)
- (S)-malate + NAD(P)+ <=> oxaloacetate + NAD(P)H + H+ (EC 1.1.1.299; RXN-10813)
   enzyme: malate dehydrogenase [Methanothermobacter thermautotrophicus], encoded by mdh (MTH_188)
   enzyme: S-malate dehydrogenase [Methanocaldococcus jannaschii], encoded by mdh (MJ0490)
- inosine + oxygen => H+ + 9-riburonosylhypoxanthine + H2O (EC 1.1.3.28; NUCLEOSIDE-OXIDASE-RXN)
   enzyme: nucleoside oxidase, gene not recorded (protein nucleotide oxidase α subunit + nucleotide oxidase β subunit + nucleotide oxidase γ subunit + nucleotide oxidase δ subunit); cofactors: heme b, FAD, Fe2+; inhibited by N-bromosuccinimide, hydrogen cyanide
- UDP-N-acetyl-β-L-pneumosamine + NAD(P)+ <=> UDP-2-acetamido-2,6-dideoxy-β-L-arabino-hex-4-ulose + NAD(P)H + H+ (EC 1.1.1.367; RXN-14994)
   enzyme: UDP-2-acetamido-2,6-beta-L-arabino-hexul-4-ose reductase [Pseudomonas aeruginosa], encoded by wbjC (Q9KIC9)
- 2-benzyl-3-hydroxybutanedioate + NAD+ => 2-oxo-4-phenylbutanoate + CO2 + NADH (EC 1.1.1.-; RXN-14466)
   enzyme: 2-benzyl-3-hydroxybutanedioate dehydrogenase [Nostoc punctiforme], encoded by hphB (B2J8P1)
- (6E)-8-hydroxygeraniol + 2 NADP+ => (6E)-8-oxogeranial + 2 NADPH + 2 H+ (EC 1.1.1.324; RXN-12961)
   enzyme: 8-hydroxygeraniol oxidoreductase, gene not recorded (protein acyclic monoterpene primary alcohol oxidoreductase); cofactors: Zn2+; inhibited by (-)-menthol (competitive)
   enzyme: 8-hydroxygeraniol dehydrogenase [Catharanthus roseus], encoded by 10HGO (Q6V4H0)
- 2,5-bis-hydroxymethylfuran + oxygen => 5-hydroxymethylfurfural + hydrogen peroxide (EC 1.1.3.-; RXN-10739)
   enzyme: 2,5-bis-hydroxymethylfuran oxidase [Methylovorus sp. MP688], encoded by hmfH (MPQ_0130); cofactors: FAD
- 3-[(7'-methylsulfanyl)heptyl]malate + NAD+ => 10-(methylsulfanyl)-2-oxodecanoate + CO2 + NADH (EC 1.1.1.85; RXNQT-4178)
   enzyme: methylthioalkylmalate dehydrogenase [Arabidopsis thaliana], encoded by IMDH3 (At5g14200); located in chloroplast
- deoxycholate + NAD(P)+ <=> 3-dehydrodeoxycholate + NAD(P)H + H+ (EC 1.1.1.-; RXN-21337)
   enzyme: 3alpha-hydroxysteroid dehydrogenase [Eggerthella lenta DSM 2243], encoded by Elen_0690
- 2,5-hexanedione + 2 NADPH + 2 H+ => (2S,5S)-hexanediol + 2 NADP+ (EC 1.1.1.283; RXN-14686)
   enzyme: 2,5-hexadione reductase [Saccharomyces cerevisiae], encoded by GRE2 (YOL151W)
- (6R)-6-pyruvoyl-5,6,7,8-tetrahydropterin + 2 NADPH + 2 H+ => (6R)-L-erythro-5,6,7,8-tetrahydrobiopterin + 2 NADP+ (EC 1.1.1.153; RXN-8853)
   enzyme: 5,6,7,8-tetrahydropterin:NADP+ 2'-oxidoreductase [Homo sapiens], encoded by SPR (P35270)
- 3-[(6'-methylsulfanyl)hexyl]malate + NAD+ => 9-(methylsulfanyl)-2-oxononanoate + CO2 + NADH (EC 1.1.1.85; RXNQT-4174)
   enzyme: methylthioalkylmalate dehydrogenase [Arabidopsis thaliana], encoded by IMDH3 (At5g14200); located in chloroplast
- an electron-transfer quinone + 2 H+ + D-glucopyranose [out] => an electron-transfer quinol + D-glucono-1,5-lactone [out] + 2 H+ [out] (EC 1.1.5.9; GLUCOSE-DEHYDROGENASE-ACCEPTOR-RXN)
   enzyme: glucose dehydrogenase (quinone), gene not recorded; cofactors: FAD
- 3-[(5'-methylsulfanyl)pentyl]malate + NAD+ => 8-(methylsulfanyl)-2-oxooctanoate + CO2 + NADH (EC 1.1.1.85; RXNQT-4171)
   enzyme: methylthioalkylmalate dehydrogenase [Arabidopsis thaliana], encoded by IMDH3 (At5g14200); located in chloroplast
- L-threonine + NAD+ => aminoacetone + CO2 + NADH (EC 1.1.1.103; RXN-14249)
   enzyme: threonine dehydrogenase [Escherichia coli], encoded by tdh (b3616); cofactors: Fe2+, Zn2+; activated by Mn2+, Cd2+; inhibited by phenylglyoxal, Cu2+, 2-mercaptoethanol, diacetyl, 5,5'-dithio-bis-2-nitrobenzoate, Ag2+, Be2+, Hg2+, 2,3-pentane-dione, Ni2+, cyclohexane-1,2-dione, p-mercuribenzoate; located in cytosol
   enzyme: L-threonine dehydrogenase [Escherichia coli], encoded by yiaY (b3589); located in cytosol
- 13-cis-retinol + NAD+ => 13-cis-retinal + NADH + H+ (EC 1.1.1.-; RXN-12577)
   enzyme: 13-cis-retinol dehydrogenase [Homo sapiens], encoded by RDH16 (O75452)
- (+)-dehydrodiconiferyl acid + 2 electron-transfer quinone + H2O => (+)-dehydrodiconiferyl acid carboxylate + 2 electron-transfer quinol + H+ (EC 1.1.5.i; RXN-18025)
   enzyme: enzyme [Sphingobium sp. SYK-6], encoded by phcC (G2INY4)
- 3-[(4'-methylsulfanyl)butyl]malate + NAD+ => 7-(methylsulfanyl)-2-oxoheptanoate + CO2 + NADH (EC 1.1.1.85; RXNQT-4168)
   enzyme: methylthioalkylmalate dehydrogenase [Arabidopsis thaliana], encoded by IMDH3 (At5g14200); located in chloroplast
- choline + 2 oxygen + H2O => glycine betaine + 2 hydrogen peroxide + H+ (EC 1.1.3.17; RXN-13178)
   enzyme: choline oxidase [Arthrobacter globiformis], encoded by codA (Q7X2H8)
   enzyme: choline oxidase [Aspergillus fumigatus A1163], encoded by CHOA (B0YA55); cofactors: FAD; located in cytosol
- 2-(glutathion-S-yl)-2-methylbut-3-en-1-ol + H2O + 2 NAD+ => 2-(glutathion-S-yl)-2-methylbut-3-enoate + 2 NADH + 3 H+ (EC 1.1.1.398; RXN-17599)
   enzyme: 1-hydroxy-2-glutathionyl-2-methyl-3-butene dehydrogenase [Rhodococcus sp. AD45], encoded by isoH (SZ00_06094)
- 3-[(3'-methylsulfanyl)propyl]malate + NAD+ => 6-(methylsulfanyl)-2-oxohexanoate + CO2 + NADH (EC 1.1.1.85; RXNQT-4165)
   enzyme: methylthioalkylmalate dehydrogenase [Arabidopsis thaliana], encoded by IMDH3 (At5g14200); located in chloroplast
- (2R,3S)-3-isopropylmalate + NAD+ => 4-methyl-2-oxopentanoate + CO2 + NADH (EC 1.1.1.85; RXN-13158)
   enzyme: 3-isopropylmalate dehydrogenase [Saccharomyces cerevisiae], encoded by LEU2 (YCL018W); cofactors: Mg2+
   enzyme: β-isopropylmalate dehydrogenase [Leptospira interrogans], encoded by leuB (LA_2152)
   enzyme: isopropylmalate dehydrogenase [Arabidopsis thaliana], encoded by IMDH3 (At5g14200); located in chloroplast
   enzyme: 3-isopropylmalate dehydrogenase [Nostoc punctiforme], encoded by hphB (B2J8P1)
   enzyme: 3-isopropylmalate dehydrogenase [Methanocaldococcus jannaschii], encoded by MJ0720
   enzyme: D-malate dehydrogenase [decarboxylating] [Escherichia coli], encoded by dmlA (b1800); located in cytosol
   enzyme: 3-isopropylmalate dehydrogenase [Escherichia coli], encoded by leuB (b0073); located in cytosol
- aurachin B + NAD+ + H2O <=> 4-hydroxy-2-methyl-3-oxo-4-farnesyl-3,4-dihydroquinoline-1-oxide + NADH + H+ (EC 1.1.1.394; RXN-17420)
   enzyme: 4-hydroxy-2-methyl-3-oxo-4-farnesyl-3,4-dihydroquinoline-1-oxide ketoreductase [Allostigmatella aurantiaca Sg a15], encoded by auaH (H1ZZB0)
- 1-ethyl-4-hydroxybenzene + NAD+ <=> 4-vinylphenol + NADH + H+ (EC 1.1.1.-; RXN-9837)
   enzyme: 4-vinylphenol reductase, gene not recorded
- 5-hydroxymethylfurfural + 3 oxygen + 2 H2O => furan-2,5-dicarboxylate + 3 hydrogen peroxide + 2 H+ (EC 1.1.3.47; RXN-15851)
   enzyme: 5-(hydroxymethyl)furfural oxidase [Methylovorus sp. MP688], encoded by hmfH (MPQ_0130)
- (6R)-6-pyruvoyl-5,6,7,8-tetrahydropterin + 2 NADPH + 2 H+ => (6R)-L-threo-5,6,7,8-tetrahydrobiopterin + 2 NADP+ (EC 1.1.1.325; RXN-13030)
   enzyme: pyruvoyl-tetrahydropterin reductase [Chlorobaculum tepidum], encoded by CT0609
- 4-phospho-D-threonate + NAD+ => glycerone phosphate + CO2 + NADH (EC 1.1.1.408; RXN-18600)
   enzyme: 4-phospho-D-tetronate 3-dehydrogenase [Salmonella enterica], encoded by pdxA2 (STM0163)
- (S)-N-methylcathinone + NADH + H+ => pseudoephedrine + NAD+ (EC 1.1.1.422; RXN-21135)
   enzyme: pseudoephedrine dehydrogenase [Arthrobacter sp. TS-15], encoded by pseDH
- L-serine + NADP+ => 2-aminoacetaldehyde + NADPH + CO2 (EC 1.1.1.276; RXN-16003)
   enzyme: NADP-dependent 3-hydroxy acid dehydrogenase YdfG [Escherichia coli], encoded by ydfG (b1539); located in cytosol
- 3-hydroxybenzyl alcohol + NADP+ <=> 3-hydroxybenzaldehyde + NADPH + H+ (EC 1.1.1.97; 1.1.1.97-RXN)
   enzyme: 3-hydroxybenzyl alcohol dehydrogenase, gene not recorded; inhibited by iodoacetate, diethylpyrocarbonate
- oxygen + an aromatic primary alcohol => hydrogen peroxide + an aromatic aldehyde (EC 1.1.3.7; ARYL-ALCOHOL-OXIDASE-RXN)
   enzyme: veratryl alcohol oxidase [Pleurotus ostreatus], encoded by vao (P21800)
   enzyme: aryl alcohol oxidase [Pleurotus eryngii], encoded by aao (O94219)
- histidinol + 2 NAD+ + H2O => L-histidine + 2 NADH + 3 H+ (EC 1.1.1.23; RXN-8001)
   enzyme: histidinol dehydrogenase [Brassica oleracea], encoded by HDH
   enzyme: histidinol dehydrogenase [Thermotoga maritima], encoded by hisD
   enzyme: Histidinol dehydrogenase [Escherichia coli], encoded by hisD (b2020); located in cytosol
- L-gulono-1,4-lactone + oxygen => L-ascorbate + hydrogen peroxide + H+ (EC 1.1.3.8; RXN-13689)
   enzyme: L-gulonolactone oxidase [Rattus norvegicus], encoded by Gulo (P10867); located in endoplasmic reticulum membrane
   enzyme: L-gulonolactone oxidase [Mus musculus], encoded by Gulo (P58710)
- xylitol + NAD+ <=> L-xylulose + NADH + H+ (EC 1.1.1.15; RXN-11825)
   enzyme: D-xylitol dehydrogenase, gene not recorded (protein D-iditol 2-dehydrogenase)
   enzyme: D-xylitol 2-dehydrogenase [Arabidopsis thaliana], encoded by SDH; located in cytosol
- a 7-β-hydroxysteroid + NADP+ <=> a 7-oxosteroid + NADPH + H+ (EC 1.1.1.201; 1.1.1.201-RXN)
   enzyme: 7-oxolithocholate reductase [Mediterraneibacter gnavus ATCC 29149], encoded by RUMGNA_02585
- (20S)-17,20-dihydroxypregn-4-en-3-one + NAD(P)+ <=> 17-α-hydroxyprogesterone + NAD(P)H + H+ (EC 1.1.1.149; 1.1.1.149-RXN)
   enzyme: Aldo-keto reductase family 1 member C1 [Homo sapiens], encoded by AKR1C1 (Q04828); located in cytoplasm
- (-)-dehydrodiconiferyl acid + 2 electron-transfer quinone + H2O => (-)-dehydrodiconiferyl acid carboxylate + 2 electron-transfer quinol + H+ (EC 1.1.5.h; RXN-18023)
   enzyme: enzyme [Sphingobium sp. SYK-6], encoded by phcD (G2INY6)
- ε-rhodomycinone + NADP+ <=> maggiemycin + NADPH + H+ (EC 1.1.1.362; RXN-14859)
   enzyme: ε-rhodomycinone reductase [Streptomyces sp. C5], encoded by dauE (Q53882)
- dimeric rubrofusarin-9-hydroxyrubrofusarin + NAD(P)+ => fuscofusarin + NAD(P)H + H+ (EC 1.1.1.-; RXN-16929)
   enzyme: dimeric rubrofusarin-9-hydroxyrubrofusarin dehydrogenase [Gibberella zeae], encoded by aurO (FG02321)
